PLK1 (polo like kinase 1)
Homo sapiens, CollecTRI2

Regulator class: candidate transcription cofactor
Content: signed links from curated resources and from text mining of abstracts (ExTRI2); counts in brackets are statements of an increase or a decrease

Activated targets (111):
- CD44 (CD44 molecule (IN blood group)): ExTRI2 (2 up, 0 down); PMID 36793862
- CDCA5 (cell division cycle associated 5): ExTRI2; PMID 27840913
- CDC14A (cell division cycle 14A): ExTRI2; PMID 31545409
- NEK2 (NIMA related kinase 2): ExTRI2; PMID 16157594
- ABCG1 (ATP binding cassette subfamily G member 1): ExTRI2 (3 up, 0 down); PMID 35981705
- HSF1 (heat shock transcription factor 1): ExTRI2 (4 up, 0 down); PMID 27216364, 29067111, 24366665, 18794143
- IL17A (interleukin 17A): ExTRI2; PMID 35024139
- PTK2B (protein tyrosine kinase 2 beta): ExTRI2; PMID 27830001
- KLK3 (kallikrein related peptidase 3): ExTRI2; PMID 36098827
- AURKB (aurora kinase B): ExTRI2 (4 up, 1 down); PMID 28646172, 25169932, 21148584, 34635673, 29549256, 31437238
- NOTCH1 (notch receptor 1): ExTRI2 (3 up, 1 down); PMID 31597699, 37265030, 32896567
- RHOA (ras homolog family member A): ExTRI2 (6 up, 2 down); PMID 17635521, 20347825, 30728176, 30428726, 32619481, 22566210, 28692064, 34585824 and 1 more
- BUB1 (BUB1 mitotic checkpoint serine/threonine kinase): ExTRI2; PMID 37305386, 30127898
- SPINK5 (serine peptidase inhibitor Kazal type 5): ExTRI2; PMID 20534861
- CHEK2 (checkpoint kinase 2): ExTRI2; PMID 36067023, 12493754
- DNAJB1P1 (DNAJB1 pseudogene 1): ExTRI2; PMID 24366665
- KIF11 (kinesin family member 11): ExTRI2; PMID 35456039
- AXIN2 (axin 2): ExTRI2; PMID 26438599, 16815967
- BMI1 (BMI1 proto-oncogene, polycomb ring finger): ExTRI2 (3 up, 0 down); PMID 25505268
- HGF (hepatocyte growth factor): ExTRI2; PMID 31040125
- CASP9 (caspase 9): ExTRI2; PMID 34705620
- FOXC2 (forkhead box C2): ExTRI2; PMID 27064522
- NR1H3 (nuclear receptor subfamily 1 group H member 3): ExTRI2; PMID 35981705
- BAG3 (BAG cochaperone 3): ExTRI2 (2 up, 0 down); PMID 24366665
- STAT3 (signal transducer and activator of transcription 3): ExTRI2, Pavlidis2021 (3 up, 1 down); PMID 22108192, 34718347, 35739646
- ESPL1 (extra spindle pole bodies like 1, separase): ExTRI2; PMID 25299182
- USP37 (ubiquitin specific peptidase 37): ExTRI2; PMID 23027877
- MSLN (mesothelin): ExTRI2; PMID 12019435
- HAVCR1 (hepatitis A virus cellular receptor 1): ExTRI2; PMID 35024139
- CDC27 (cell division cycle 27): ExTRI2; PMID 30899418
- COL1A1 (collagen type I alpha 1 chain): ExTRI2; PMID 32463161
- CDK1 (cyclin dependent kinase 1): ExTRI2 (19 up, 5 down); PMID 37305386, 34203295, 19707596, 19364923, 35436627, 26254922, 12077309, 11202906 and 19 more
- CDC25C (cell division cycle 25C): ExTRI2 (12 up, 1 down); PMID 37305386, 30488440, 32945945, 30127898, 32518522, 15611664, 20655883, 29437878 and 9 more
- MIR100 (microRNA 100): ExTRI2; PMID 21636267
- LPL (lipoprotein lipase): ExTRI2; PMID 35981705
- LAMC2 (laminin subunit gamma 2): ExTRI2 (2 up, 0 down); PMID 36793862
- AR (androgen receptor): ExTRI2; PMID 25927139
- NPHP1 (nephrocystin 1): ExTRI2; PMID 22701722
- MDM2 (MDM2 proto-oncogene): ExTRI2 (2 up, 1 down); PMID 15024021, 19177004, 26754547
- FUNDC1 (FUN14 domain containing 1): ExTRI2 (2 up, 0 down); PMID 34115550
- ANAPC1 (anaphase promoting complex subunit 1): ExTRI2; PMID 35956818
- KIF2A (kinesin family member 2A): ExTRI2; PMID 19351716, 25660017
- ATG5 (autophagy related 5): ExTRI2; PMID 29771424
- CTNNB1 (catenin beta 1): ExTRI2 (3 up, 1 down); PMID 19001871, 21610149, 30642632, 36793862, 26438599, 34585824
- PARP1 (poly(ADP-ribose) polymerase 1): ExTRI2; PMID 21818122
- TNFAIP6 (TNF alpha induced protein 6): ExTRI2 (3 up, 0 down); PMID 31548612, 36793862
- RET (ret proto-oncogene): ExTRI2 (2 up, 0 down); PMID 36194647
- SOX2 (SRY-box transcription factor 2): ExTRI2 (4 up, 0 down); PMID 22415968, 22390279
- FOS (Fos proto-oncogene, AP-1 transcription factor subunit): ExTRI2; PMID 23188630
- PLEKHG6 (pleckstrin homology and RhoGEF domain containing G6): ExTRI2; PMID 24482237, 18694934
- PCNT (pericentrin): ExTRI2; PMID 25299182, 26647647, 22184200
- EIF4EBP1 (eukaryotic translation initiation factor 4E binding protein 1): ExTRI2 (2 up, 1 down); PMID 34718347, 29959473
- NDC80 (NDC80 kinetochore complex component): ExTRI2; PMID 29246203
- TNF (tumor necrosis factor): ExTRI2 (2 up, 0 down); PMID 24205328
- CDC25A (cell division cycle 25A): ExTRI2; PMID 29246203, 18980975
- MAD2L1 (mitotic arrest deficient 2 like 1): ExTRI2; PMID 35775700
- CCNB1 (cyclin B1): ExTRI2 (8 up, 3 down); PMID 29246203, 24800640, 19707596, 31387297, 29749476, 30488440, 26254922, 20655883 and 6 more
- ABCC9 (ATP binding cassette subfamily C member 9): ExTRI2; PMID 34503223
- CCN5 (cellular communication network factor 5): ExTRI2; PMID 23770244
- BORA (BORA aurora kinase A activator): ExTRI2; PMID 36538275, 18378770
- KIF2C (kinesin family member 2C): ExTRI2 (3 up, 0 down); PMID 25504441, 21078677, 26206521, 22249213, 24931513, 31452676
- ABCB1 (ATP binding cassette subfamily B member 1): ExTRI2 (3 up, 1 down); PMID 31156720, 23188630, 34503223, 33207738
- EIF2AK3 (eukaryotic translation initiation factor 2 alpha kinase 3): ExTRI2; PMID 30288059
- BRCA1 (BRCA1 DNA repair associated): ExTRI2; PMID 26745677, 38186570
- AURKA (aurora kinase A): ExTRI2 (2 up, 2 down); PMID 29764989, 19359241, 30127898, 26012549
- G6PD (glucose-6-phosphate dehydrogenase): ExTRI2 (2 up, 0 down); PMID 37879213, 29138396, 35491165
- RANBP1 (RAN binding protein 1): ExTRI2; PMID 21813642
- LDHA (lactate dehydrogenase A): ExTRI2; PMID 36912760
- SERPINA3 (serpin family A member 3): ExTRI2; PMID 23770244
- CXCR1 (C-X-C motif chemokine receptor 1): ExTRI2; PMID 19861539
- NUAK1 (NUAK family kinase 1): ExTRI2; PMID 24785407
- MYC (MYC proto-oncogene, bHLH transcription factor): ExTRI2 (14 up, 6 down); PMID 31186254, 32962858, 27002159, 29716963, 36098827, 27773673, 38104151, 7715152 and 14 more
- FOSL1 (FOS like 1, AP-1 transcription factor subunit): ExTRI2; PMID 27002159
- FOXM1 (forkhead box M1): ExTRI2 (10 up, 0 down); PMID 25533473, 19160488, 23404835, 27073539, 35210814, 21712406, 31437238, 22513242 and 3 more
- IFNB1 (interferon beta 1): ExTRI2; PMID 25891802
- CENPU (centromere protein U): ExTRI2; PMID 29154753
- PDK1 (pyruvate dehydrogenase kinase 1): ExTRI2; PMID 33106477
- SKA3 (spindle and kinetochore associated complex subunit 3): ExTRI2; PMID 36728910
- VIM (vimentin): ExTRI2 (2 up, 0 down); PMID 29749476, 30135525, 27603133, 24196446, 16260496
- ID2 (inhibitor of DNA binding 2): ExTRI2; PMID 27002159
- HSPA4 (heat shock protein family A (Hsp70) member 4): ExTRI2 (2 up, 0 down); PMID 21887822, 24623308, 27216364, 24366665
- MMP9 (matrix metallopeptidase 9): ExTRI2 (2 up, 1 down); PMID 23226764, 29771424
- BUB1B (BUB1 mitotic checkpoint serine/threonine kinase B): ExTRI2 (6 up, 1 down); PMID 29246203, 35775700, 30598363, 37712330, 30899418, 25109385, 17376779, 17785528
- VEGFA (vascular endothelial growth factor A): ExTRI2 (4 up, 0 down); PMID 30405824, 34094674
- PTK2 (protein tyrosine kinase 2): ExTRI2; PMID 34718347
- ABCA1 (ATP binding cassette subfamily A member 1): ExTRI2 (4 up, 0 down); PMID 35981705
- KLF4 (KLF transcription factor 4): ExTRI2 (2 up, 0 down); PMID 31281496
- CNTROB (centrobin, centriole duplication and spindle assembly protein): ExTRI2; PMID 23291182, 20511645
- SNAI2 (snail family transcriptional repressor 2): ExTRI2; PMID 36476988
- AKT1 (AKT serine/threonine kinase 1): ExTRI2 (5 up, 2 down); PMID 34718347, 29959473, 29339720, 27830001, 26292025, 33106477
- YY1 (YY1 transcription factor): ExTRI2; PMID 21253604, 23757039
- PPARG (peroxisome proliferator activated receptor gamma): ExTRI2; PMID 35981705
- PTPRJ (protein tyrosine phosphatase receptor type J): ExTRI2; PMID 25299182
- ABCC1 (ATP binding cassette subfamily C member 1 (ABCC1 blood group)): ExTRI2; PMID 31156720
- ACTA2 (actin alpha 2, smooth muscle): ExTRI2 (2 up, 0 down); PMID 32463161, 32541091
- SPAG9 (sperm associated antigen 9): ExTRI2; PMID 26468278
- USP7 (ubiquitin specific peptidase 7): ExTRI2; PMID 31730000
- PRKAA2 (protein kinase AMP-activated catalytic subunit alpha 2): ExTRI2 (3 up, 0 down); PMID 34115550, 21474997
- PRL (prolactin): ExTRI2; PMID 34715887
- MTOR (mechanistic target of rapamycin kinase): ExTRI2 (2 up, 0 down); PMID 29959473, 20404504
- ABCG2 (ATP binding cassette subfamily G member 2 (JR blood group)): ExTRI2; PMID 34503223
- HK2 (hexokinase 2): ExTRI2; PMID 33106477
- ACLY (ATP citrate lyase): ExTRI2; PMID 37958642
- CDC7 (cell division cycle 7): ExTRI2; PMID 34881526
- TYRO3 (TYRO3 protein tyrosine kinase): ExTRI2; PMID 36194647
- GOLGB1 (golgin B1): ExTRI2; PMID 22184200
- TTK (TTK protein kinase): ExTRI2; PMID 37305386, 26119734
- TFF1 (trefoil factor 1): ExTRI2; PMID 23770244
- LRRK1 (leucine rich repeat kinase 1): ExTRI2; PMID 26192437
- PIN1 (peptidylprolyl cis/trans isomerase, NIMA-interacting 1): ExTRI2; PMID 16118204
- PFKFB3 (6-phosphofructo-2-kinase/fructose-2,6-biphosphatase 3): ExTRI2; PMID 33106477

Repressed targets (88):
- ACTRT1 (actin related protein T1): ExTRI2; PMID 18174154
- AK6 (adenylate kinase 6): ExTRI2; PMID 19177004
- APC (APC regulator of Wnt signaling pathway): ExTRI2 (1 up, 1 down); PMID 26912231, 11859075
- ATM (ATM serine/threonine kinase): ExTRI2; PMID 35663228
- AXIN1 (axin 1): ExTRI2; PMID 23155463
- BAX (BCL2 associated X, apoptosis regulator): ExTRI2 (1 up, 7 down); PMID 29771424, 15024021, 29749476, 27671301, 19177004, 25019081, 27220401, 28652654
- BBC3 (BCL2 binding component 3): ExTRI2; PMID 19668228
- BCL2 (BCL2 apoptosis regulator): ExTRI2 (3 up, 3 down); PMID 25019081, 35251139, 27220401, 28652654, 25565629, 35498298, 19004025
- BCL2L11 (BCL2 like 11): ExTRI2; PMID 29771424
- BCL2L13 (BCL2 like 13): ExTRI2; PMID 37679323
- BCL6 (BCL6 transcription repressor): ExTRI2; PMID 30323893
- BIRC5 (baculoviral IAP repeat containing 5): ExTRI2; PMID 21364537
- BIRC7 (baculoviral IAP repeat containing 7): ExTRI2; PMID 32231733
- CASP3 (caspase 3): ExTRI2 (2 up, 2 down); PMID 29771424, 34705620, 25019081, 16440413
- CASP8 (caspase 8): ExTRI2; PMID 25019081
- CBX3 (chromobox 3): ExTRI2 (0 up, 2 down); PMID 37949681
- CCND1 (cyclin D1): ExTRI2 (1 up, 3 down); PMID 18957422, 36476988, 31437238
- CD274 (CD274 molecule): ExTRI2 (2 up, 3 down); PMID 35950917, 33963314, 34404920, 35871223
- CDC20 (cell division cycle 20): ExTRI2; PMID 26912231
- CDH1 (cadherin 1): ExTRI2 (0 up, 4 down); PMID 29771424, 19390576, 38057358, 29749476, 28360195
- CDKN1A (cyclin dependent kinase inhibitor 1A): ExTRI2 (3 up, 11 down); PMID 19668228, 15024021, 31075264, 19177004, 19164953, 27671301, 25483104, 20394857
- CEP55 (centrosomal protein 55): ExTRI2 (1 up, 5 down); PMID 22184120, 30428726, 19855176, 21079244
- CHEK1 (checkpoint kinase 1): ExTRI2 (1 up, 1 down); PMID 36067023, 20624918
- CHKA (choline kinase alpha): ExTRI2; PMID 33685992
- CLSPN (claspin): ExTRI2 (0 up, 2 down); PMID 25965828, 16934469
- COX6A1 (cytochrome c oxidase subunit 6A1): ExTRI2; PMID 33315519
- DAD1 (defender against cell death 1): ExTRI2; PMID 32231733
- DCTN6 (dynactin subunit 6): ExTRI2; PMID 26280018
- DGCR8 (DGCR8 microprocessor complex subunit): ExTRI2; PMID 37762595
- DROSHA (drosha ribonuclease III): ExTRI2; PMID 37762595
- EGFR (epidermal growth factor receptor): ExTRI2 (2 up, 1 down); PMID 26059434, 37174055
- ESR1 (estrogen receptor 1): ExTRI2; PMID 23770244, 36008466
- EVI5 (ecotropic viral integration site 5): ExTRI2; PMID 16439210
- F7 (coagulation factor VII): ExTRI2 (0 up, 2 down); PMID 14508232
- FANCM (FA complementation group M): ExTRI2; PMID 19270156
- FBP1 (fructose-bisphosphatase 1): ExTRI2 (0 up, 3 down); PMID 28235541
- FBXO43 (F-box protein 43): ExTRI2; PMID 26459104
- FBXO5 (F-box protein 5): ExTRI2 (1 up, 5 down); PMID 29246203, 16849530, 19289504, 15148369, 22956538, 15469984
- FOXK1 (forkhead box K1): ExTRI2; PMID 37174744, 26468278
- FOXO3 (forkhead box O3): ExTRI2 (0 up, 3 down); PMID 26280018, 37174744
- GADD45A (growth arrest and DNA damage inducible alpha): ExTRI2 (0 up, 2 down); PMID 31122263, 25592872
- GFAP (glial fibrillary acidic protein): ExTRI2; PMID 22415968
- GMNN (geminin DNA replication inhibitor): ExTRI2; PMID 19289504
- GORASP1 (golgi reassembly stacking protein 1): ExTRI2; PMID 11050165, 18156178, 20937827, 15678101
- HLA-A (major histocompatibility complex, class I, A): ExTRI2; PMID 30631355
- ICAM1 (intercellular adhesion molecule 1): ExTRI2 (0 up, 3 down); PMID 8967969
- IDH1 (isocitrate dehydrogenase (NADP(+)) 1): ExTRI2; PMID 28235541, 35143931
- IDH2 (isocitrate dehydrogenase (NADP(+)) 2): ExTRI2; PMID 35143931
- IFNA1 (interferon alpha 1): ExTRI2 (2 up, 4 down); PMID 19546225
- IL6 (interleukin 6): ExTRI2 (2 up, 1 down); PMID 35024139, 36563524
- KPNB1 (karyopherin subunit beta 1): ExTRI2 (2 up, 1 down); PMID 29187890
- LGALS1 (galectin 1): ExTRI2; PMID 32231733
- MAP1LC3A (microtubule associated protein 1 light chain 3 alpha): ExTRI2; PMID 28184925
- MCL1 (MCL1 apoptosis regulator, BCL2 family member): ExTRI2 (3 up, 2 down); PMID 27773673, 26236920, 29983892
- MET (MET proto-oncogene, receptor tyrosine kinase): ExTRI2 (2 up, 2 down); PMID 31040125
- MIR141 (microRNA 141): ExTRI2; PMID 25505268
- MLKL (mixed lineage kinase domain like pseudokinase): ExTRI2; PMID 37744268
- MMP2 (matrix metallopeptidase 2): ExTRI2 (3 up, 2 down); PMID 30405824, 23226764
- MYT1 (myelin transcription factor 1): ExTRI2 (1 up, 1 down); PMID 12738781, 14532135
- NDRG1 (N-myc downstream regulated 1): ExTRI2 (1 up, 1 down); PMID 26057687
- ORC1 (origin recognition complex subunit 1): ExTRI2 (0 up, 2 down); PMID 28102733
- PALM2AKAP2 (PALM2 and AKAP2 fusion): ExTRI2; PMID 37873169
- PCK1 (phosphoenolpyruvate carboxykinase 1): ExTRI2 (0 up, 2 down); PMID 28235541
- PDP2 (pyruvate dehydrogenase phosphatase catalytic subunit 2): ExTRI2; PMID 28235541
- PECAM1 (platelet and endothelial cell adhesion molecule 1): ExTRI2; PMID 26278146
- PINX1 (PIN2 (TERF1) interacting telomerase inhibitor 1): ExTRI2; PMID 20573420
- PLK4 (polo like kinase 4): ExTRI2 (1 up, 1 down); PMID 16652354, 26439168
- PMAIP1 (phorbol-12-myristate-13-acetate-induced protein 1): ExTRI2; PMID 37679323
- PPP6C (protein phosphatase 6 catalytic subunit): ExTRI2; PMID 29764989
- PRC1 (protein regulator of cytokinesis 1): ExTRI2 (0 up, 2 down); PMID 22621898
- PTEN (phosphatase and tensin homolog): ExTRI2; PMID 24706748, 7715152
- PTTG1 (PTTG1 regulator of sister chromatid separation, securin): ExTRI2 (0 up, 2 down); PMID 26174739
- RB1 (RB transcriptional corepressor 1): ExTRI2; PMID 26899266
- RBBP8 (RB binding protein 8, endonuclease): ExTRI2 (0 up, 2 down); PMID 36092721, 36746606, 25965828, 30202980
- RIPK1 (receptor interacting serine/threonine kinase 1): ExTRI2; PMID 37744268
- RIPK3 (receptor interacting serine/threonine kinase 3): ExTRI2; PMID 37744268
- RPS6KA1 (ribosomal protein S6 kinase A1): ExTRI2 (1 up, 1 down); PMID 22427657, 28430578
- SFN (stratifin): ExTRI2; PMID 19668228
- SIPA1L1 (signal induced proliferation associated 1 like 1): ExTRI2; PMID 24133254
- SNCA (synuclein alpha): ExTRI2; PMID 21162130
- TNFSF10 (TNF superfamily member 10): ExTRI2; PMID 32231733
- TP53 (tumor protein p53): ExTRI2 (5 up, 17 down); PMID 15024021, 19473992, 26899266, 35372354, 31393265, 27671301, 19668228, 16753148 and 16 more
- TP53BP1 (tumor protein p53 binding protein 1): ExTRI2; PMID 20126263, 25607646, 37888778
- TP63 (tumor protein p63): ExTRI2; PMID 23948487
- TP73 (tumor protein p73): ExTRI2 (0 up, 5 down); PMID 19177004, 18174154, 23948487, 19668228
- TPT1 (tumor protein, translationally-controlled 1): ExTRI2; PMID 12167714, 26318737, 34675258, 32998961
- WEE1 (WEE1 G2 checkpoint kinase): ExTRI2 (0 up, 2 down); PMID 17619824, 25965828
- ZMYM2 (zinc finger MYM-type containing 2): ExTRI2 (0 up, 2 down); PMID 21480320

Targets with no sign in the literature, given a positive sign by the database's default rules (98):
- TRIOBP (TRIO and F-actin binding protein): ExTRI2; PMID 22820163
- SUMO1 (small ubiquitin like modifier 1): ExTRI2; PMID 30747067
- STARD9 (StAR related lipid transfer domain containing 9): ExTRI2; PMID 25501367
- IQGAP3 (IQ motif containing GTPase activating protein 3): ExTRI2; PMID 36681115
- WDR62 (WD repeat domain 62): ExTRI2; PMID 28973348
- PIP4K2A (phosphatidylinositol-5-phosphate 4-kinase type 2 alpha): ExTRI2; PMID 34143546
- HFM1 (helicase for meiosis 1): ExTRI2; PMID 17218258
- TPX2 (TPX2 microtubule nucleation factor): ExTRI2; PMID 30127898
- ROCK2 (Rho associated coiled-coil containing protein kinase 2): ExTRI2; PMID 17446864
- FADD (Fas associated via death domain): ExTRI2; PMID 20890306
- MAP9 (microtubule associated protein 9): ExTRI2; PMID 20615875
- NINL (ninein like): ExTRI2; PMID 12852856
- HNRNPU (heterogeneous nuclear ribonucleoprotein U): ExTRI2; PMID 25986610
- MCM3 (minichromosome maintenance complex component 3): ExTRI2; PMID 31186514
- ECT2 (epithelial cell transforming 2): ExTRI2; PMID 16247472, 32619481, 20347825
- RAD9A (RAD9 checkpoint clamp component A): ExTRI2; PMID 29254517
- MUL1 (mitochondrial E3 ubiquitin protein ligase 1): ExTRI2; PMID 34514712
- CDC6 (cell division cycle 6): ExTRI2; PMID 21041660
- UHRF1 (ubiquitin like with PHD and ring finger domains 1): ExTRI2; PMID 37788997
- EIF4B (eukaryotic translation initiation factor 4B): ExTRI2; PMID 21887822
- TERF1 (telomeric repeat binding factor 1): ExTRI2; PMID 18625707
- FOXA1 (forkhead box A1): ExTRI2; PMID 28387346
- TOP2A (DNA topoisomerase II alpha): ExTRI2; PMID 29040814, 18171681
- ARHGAP1 (Rho GTPase activating protein 1): ExTRI2; PMID 19468300
- NUMA1 (nuclear mitotic apparatus protein 1): ExTRI2; PMID 30456393, 33296732
- KIF2B (kinesin family member 2B): ExTRI2; PMID 32017920, 22535524
- MIR892A (microRNA 892a): ExTRI2; PMID 37762595
- KIF18A (kinesin family member 18A): ExTRI2; PMID 37639469
- KRAS (KRas proto-oncogene, GTPase): ExTRI2; PMID 34676025
- SVIL (supervillin): ExTRI2; PMID 23750008
- MISP (mitotic spindle positioning): ExTRI2; PMID 23509069, 38057358, 33296732
- SULT1A1 (sulfotransferase family 1A member 1): ExTRI2; PMID 24349352
- MTHFR (methylenetetrahydrofolate reductase): ExTRI2; PMID 28820331
- GYPC (glycophorin C (Gerbich blood group)): ExTRI2; PMID 22927677
- TOPORS (TOP1 binding arginine/serine rich protein, E3 ubiquitin ligase): ExTRI2; PMID 19473992
- BCL2L1 (BCL2 like 1): ExTRI2; PMID 18820703
- SYNGAP1 (synaptic Ras GTPase activating protein 1): ExTRI2; PMID 30049443
- ERCC6L (ERCC excision repair 6 like DNA helicase): ExTRI2; PMID 17218258, 22527115, 36278682
- PPIL2 (peptidylprolyl isomerase like 2): ExTRI2; PMID 36092721
- SGO1 (shugoshin 1): ExTRI2; PMID 18331714, 17617734
- BLM (BLM RecQ like helicase): ExTRI2; PMID 35119917
- KMT2B (lysine methyltransferase 2B): ExTRI2; PMID 23770244
- PLK2 (polo like kinase 2): ExTRI2; PMID 12897130, 35156101
- NCAPH2 (non-SMC condensin II complex subunit H2): ExTRI2; PMID 28717250
- DAPK1 (death associated protein kinase 1): ExTRI2; PMID 35154442
- KNL1 (kinetochore scaffold 1): ExTRI2; PMID 26119734
- CBL (Cbl proto-oncogene): ExTRI2; PMID 37174055
- AKT2 (AKT serine/threonine kinase 2): ExTRI2; PMID 29494643
- RACGAP1 (Rac GTPase activating protein 1): ExTRI2; PMID 19468302, 19468300
- PCM1 (pericentriolar material 1): ExTRI2; PMID 23345402
- FOXO1 (forkhead box O1): ExTRI2; PMID 24407358, 37542853, 32704044, 37174744
- HSPB1 (heat shock protein family B (small) member 1): ExTRI2; PMID 30747067
- HAUS6 (HAUS augmin like complex subunit 6): ExTRI2; PMID 19596795
- RAD51 (RAD51 recombinase): ExTRI2; PMID 22325354
- PRIMPOL (primase and DNA directed polymerase): ExTRI2; PMID 34860556
- BRD4 (bromodomain containing 4): ExTRI2; PMID 19152411, 24584101
- RAP1GAP (RAP1 GTPase activating protein): ExTRI2; PMID 25329897
- DNAH8 (dynein axonemal heavy chain 8): ExTRI2; PMID 17218258
- HSPA1A (heat shock protein family A (Hsp70) member 1A): ExTRI2; PMID 35906200
- NUP88 (nucleoporin 88): ExTRI2; PMID 27636375
- PPP1R7 (protein phosphatase 1 regulatory subunit 7): ExTRI2; PMID 27557660
- ORC2 (origin recognition complex subunit 2): ExTRI2; PMID 17157410, 21947279
- CENPA (centromere protein A): ExTRI2; PMID 25036634
- RICTOR (RPTOR independent companion of MTOR complex 2): ExTRI2; PMID 25714006
- KAT7 (lysine acetyltransferase 7): ExTRI2; PMID 18250300
- AMBRA1 (autophagy and beclin 1 regulator 1): ExTRI2; PMID 37584777
- OPTN (optineurin): ExTRI2; PMID 22365832
- SPAG5 (sperm associated antigen 5): ExTRI2; PMID 33288550
- KRT4 (keratin 4): ExTRI2; PMID 32619481
- ITPR1 (inositol 1,4,5-trisphosphate receptor type 1): ExTRI2; PMID 18621368
- SMARCA4 (SWI/SNF related BAF chromatin remodeling complex subunit ATPase 4): ExTRI2; PMID 17218258
- E2F3 (E2F transcription factor 3): ExTRI2; PMID 32110093
- VCP (valosin containing protein): ExTRI2; PMID 35430615
- RAN (RAN, member RAS oncogene family): ExTRI2; PMID 16930555
- ATXN10 (ataxin 10): ExTRI2; PMID 25666058
- NPM1 (nucleophosmin 1): ExTRI2; PMID 15190079, 16376875
- ITGB1 (integrin subunit beta 1): ExTRI2; PMID 18056432
- SUGT1 (SGT1 assembly cochaperone of MIS12 kinetochore complex): ExTRI2; PMID 22869522
- KIZ (kizuna centrosomal protein): ExTRI2; PMID 17011480, 16980960
- ZFP36 (ZFP36 zinc finger CCCH-type): ExTRI2; PMID 33411958
- PRKDC (protein kinase, DNA-activated, catalytic subunit): ExTRI2; PMID 29040814
- MAD1L1 (mitotic arrest deficient 1 like 1): ExTRI2; PMID 18922800
- RIOK2 (RIO kinase 2): ExTRI2; PMID 21880710
- TXK (TXK tyrosine kinase): ExTRI2; PMID 19912216
- NUMB (NUMB endocytic adaptor protein): ExTRI2; PMID 29059161, 38184733
- CCNA2 (cyclin A2): ExTRI2; PMID 30662640
- BRCA2 (BRCA2 DNA repair associated): ExTRI2; PMID 14647413, 12815053
- SPDL1 (spindle apparatus coiled-coil protein 1): ExTRI2; PMID 35664322
- GCK (glucokinase): ExTRI2; PMID 29499854
- NEDD1 (NEDD1 gamma-tubulin ring complex targeting factor): ExTRI2; PMID 19543530, 19509060
- MDC1 (mediator of DNA damage checkpoint 1): ExTRI2; PMID 28193847, 24349352
- SUZ12 (SUZ12 polycomb repressive complex 2 subunit): ExTRI2; PMID 25855382
- IKBKB (inhibitor of nuclear factor kappa B kinase subunit beta): ExTRI2; PMID 18957422
- SYK (spleen associated tyrosine kinase): ExTRI2; PMID 19912216
- NUDC (nuclear distribution C, dynein complex regulator): ExTRI2; PMID 12852857, 16860740
- KIF20A (kinesin family member 20A): ExTRI2; PMID 12939256
- WASL (WASP like actin nucleation promoting factor): ExTRI2; PMID 31913659
- PTPN1 (protein tyrosine phosphatase non-receptor type 1): ExTRI2; PMID 23348582
